Reaction: 3-Deoxy-D-manno-octulosonyl-lipid IV(A) (MNXM1101309) + CMP-3-deoxy-beta-D-manno-octulosonate (MNXM1364525) = CMP (MNXM1103302) + Di[3-deoxy-D-manno-octulosonyl]-lipid IV(A) (MNXM740599)
Not balanced or not checked.
Compounds:
- 3-Deoxy-D-manno-octulosonyl-lipid IV(A) (MNXM1101309; keggG:G11161)
- CMP-3-deoxy-beta-D-manno-octulosonate (MNXM1364525; chebi:85987), C17H24N3O15P, charge -2, SMILES NC1=NC(=O)N([C@@H]2O[C@H](COP(=O)([O-])O[C@@]3(C(=O)[O-])C[C@@H](O)[C@@H](O)[C@@H]([C@H](O)CO)O3)[C@@H](O)[C@H]2O)C=C1
- CMP (MNXM1103302; chebi:60377), C9H12N3O8P, charge -2, SMILES NC1=NC(=O)N([C@@H]2O[C@H](COP(=O)([O-])[O-])[C@@H](O)[C@H]2O)C=C1
- Di[3-deoxy-D-manno-octulosonyl]-lipid IV(A) (MNXM740599; keggG:G11160)

The same reaction in each source database:
- KEGG: 3-Deoxy-D-manno-octulosonyl-lipid IV(A) + CMP-3-deoxy-D-manno-octulosonate <=> Di[3-deoxy-D-manno-octulosonyl]-lipid IV(A) + CMP

Names: (Kdo)-lipid IVA 3-deoxy-D-manno-octulosonic acid transferase
EC numbers: 2.4.99.13 ((Kdo)-lipid IVA 3-deoxy-D-manno-octulosonic acid transferase)
Source identifiers: KEGG R06285
MetaNetX MNXR145667
